CMP-legionaminate biosynthesis II

3 reactions in ModelSEED biochemistry, ordered through shared intermediates.

1. UDP-N,N'-diacetylbacillosamine hydrolase (2-epimerising) (rxn40065): H2O + UDP-2,4-diacetamido-2,4,6-trideoxy-alpha-D-glucopyranose => UDP + H+ + 2,4-diacetamido-2,4,6-trideoxy-D-mannopyranose. EC 3.2.1.184; dG'0 -5.2 +/- 0.4 kcal/mol (eQuilibrator)
2. legionaminate synthase (rxn22647): H2O + Phosphoenolpyruvate + 2,4-diacetamido-2,4,6-trideoxy-D-mannopyranose => Phosphate + 5,7-diacetamido-3,5,7,9-tetradeoxy-D-glycero-D-galacto-nonulopyranosonic acid. EC 2.5.1.101; dG'0 -13.8 +/- 0.4 kcal/mol (eQuilibrator)
3. CMP-legionaminate synthase (rxn22648): CTP + 5,7-diacetamido-3,5,7,9-tetradeoxy-D-glycero-D-galacto-nonulopyranosonic acid => PPi + CMP-legionaminate. EC 2.7.7.82

Classes: CMP-legionaminate biosynthesis; CMP-sugar Biosynthesis; Sugar Nucleotide Biosynthesis; Sugar Biosynthesis; Carbohydrate Biosynthesis